solute carrier family 25 (mitochondrial carrier protein), member 16
KEGG ortholog K15084
Symbol: SLC25A16, GDA, LEU5

Functional classification:
- KEGG Orthology (KO) > Brite Hierarchies > Protein families: signaling and cellular processes > Transporters
- Transporters > Solute carrier family (SLC) > SLC25: Mitochondrial carrier

Genes in model organisms:
- Homo sapiens (human): SLC25A16
- Mus musculus (house mouse): Slc25a16
- Saccharomyces cerevisiae (budding yeast): LEU5
- Arabidopsis thaliana (thale cress): AT1G14560, AT4G26180
- Rattus norvegicus (rat): Slc25a16
- Danio rerio (zebrafish): slc25a16
- Schizosaccharomyces pombe (fission yeast): leu5
- Oryza sativa japonica (Japanese rice): 4326348, 4328781

Cross-references:
- GO: 0015228
- TC: 2.A.29.12.1 2.A.29.12.5 2.A.29.12.6

References:
- Prohl C et al. The yeast mitochondrial carrier Leu5p and its human homologue Graves' disease protein are required for accumulation of coenzyme A in the matrix. Mol Cell Biol 21:1089-97 (2001) doi:10.1128/MCB.21.4.1089-1097.2001
- Zallot R et al. Identification of mitochondrial coenzyme a transporters from maize and Arabidopsis. Plant Physiol 162:581-8 (2013) doi:10.1104/pp.113.218081
